Pseudomonas aeruginosa UCBPP-PA14 (BioModels MODEL2106110001): Aminoacyl-tRNA biosynthesis
Organism: Pseudomonas aeruginosa UCBPP-PA14
7 reactions and 9 genes.

1. Tyrosyl-tRNA synthetase (rxn06280), EC 6.1.1.1
   ATP + L-Tyrosine + tRNA(Tyr) → PPi + AMP + L-Tyrosyl-tRNA(Tyr)  (cytosol)
   Genes: tyrS [PA14_10420] or tyrZ [PA14_08560]
   Note: *ASB 03/24/14 - perhaps the subsystem should be Phenylalanine, tyrosine and tryptophan biosynthesis

2. Histidyl-tRNA synthetase (rxn06439), EC 6.1.1.21
   ATP + L-Histidine + tRNA(His) → PPi + AMP + L-Histidyl-tRNA(His)  (cytosol)
   Genes: hisX [PA14_65250] or hisS [PA14_14890]
   Note: *ASB 03/25/14 - consider changing subsystem to Histidine metabolism

3. Threonyl-tRNA synthetase (rxn06447), EC 6.1.1.3
   ATP + L-Threonine + tRNA(Thr) → PPi + AMP + L-Threonyl-tRNA(Thr) + H+  (cytosol)
   Genes: thrS [PA14_28650]
   Note: *ASB 03/24/14 - perhaps the subsystem should be Glycine, serine and threonine metabolism

4. Methionyl-tRNA synthetase (rxn06443), EC 6.1.1.10
   ATP + L-Methionine + tRNA(Met) → PPi + AMP + L-Methionyl-tRNA  (cytosol)
   Genes: metG [PA14_19050]
   Note: *ASB 03/25/14 - consider changing subsystem to Cysteine and methionine metabolism

5. Leucyl-tRNA synthetase (rxn06441), EC 6.1.1.4
   ATP + L-Leucine + tRNA(Leu) → PPi + AMP + L-Leucyl-tRNA  (cytosol)
   Genes: leuS [PA14_12230]
   Note: *ASB 03/25/14 - consider changing subsystem to Valine, leucine, and isoleucine biosynthesis

6. Tryptophanyl-tRNA synthetase (rxn06448), EC 6.1.1.2
   ATP + L-Tryptophan + tRNA(Trp) → PPi + AMP + L-Tryptophanyl-tRNA(Trp)  (cytosol)
   Genes: trpS [PA14_57670]
   Note: *ASB 03/24/14 - perhaps the subsystem should be Tryptophan metabolism

7. Arginyl-tRNA synthetase (rxn06432), EC 6.1.1.19
   ATP + L-Arginine + tRNA(Arg) → PPi + AMP + L-Arginyl-tRNA  (cytosol)
   Genes: argS [PA14_66750]
   Note: *ASB 03/27/14 - Consider changing subsystem to Arginine and proline metabolism